MNXR110201: menth-8-en-2-ol:NAD+ oxidoreductase

Reaction: NADH + (1S,4R)-isodihydrocarvone + H(+) = (1S,2R,4R)-neoisodihydrocarveol + NAD(+)
Mass and charge balanced.
Compounds:
- NADH (MNXM10; chebi:57945), C21H27N7O14P2, charge -2, SMILES NC(=O)C1=CN([C@@H]2O[C@H](COP(=O)([O-])OP(=O)([O-])OC[C@H]3O[C@@H](N4C=NC5=C4N=CN=C5N)[C@H](O)[C@@H]3O)[C@@H](O)[C@H]2O)C=CC1
- (1S,4R)-isodihydrocarvone (MNXM1863; chebi:166), C10H16O, charge 0, SMILES C=C(C)[C@@H]1CC[C@H](C)C(=O)C1
- H(+) (MNXM1; mnx:PROTON), H, charge 1, SMILES [H+]
- (1S,2R,4R)-neoisodihydrocarveol (MNXM4905; chebi:50232), C10H18O, charge 0, SMILES C=C(C)[C@@H]1CC[C@H](C)[C@H](O)C1
- NAD(+) (MNXM8; chebi:57540), C21H26N7O14P2, charge -1, SMILES NC(=O)C1=CC=C[N+]([C@@H]2O[C@H](COP(=O)([O-])OP(=O)([O-])OC[C@H]3O[C@@H](N4C=NC5=C4N=CN=C5N)[C@H](O)[C@@H]3O)[C@@H](O)[C@H]2O)=C1
EC numbers: 1.1.1.296 (dihydrocarveol dehydrogenase)

The same reaction in each source database:
- KEGG R06384 (menth-8-en-2-ol:NAD+ oxidoreductase): (1S,2R,4R)-Neoiso-dihydrocarveol + NAD+ <=> (1S,4R)-Iso-dihydrocarvone + NADH + H+
- MetaCyc RXN-9434 ((1S,2R,4R)-neoiso-dihydrocarveol dehydrogenase): (+)-neoisodihydrocarveol + NAD+ => (+)-isodihydrocarvone + NADH + H+
- Rhea 32419: (1S,2R,4R)-neoisodihydrocarveol + NAD(+) = (1S,4R)-isodihydrocarvone + NADH + H(+)
- ModelSEED rxn39700 (menth-8-en-2-ol:NAD+ oxidoreductase): NAD + (1S,2R,4R)-Neoiso-dihydrocarveol = NADH + H+ + (1S,4R)-Iso-dihydrocarvone
